A compound

Properties
Formula: C18H12O5
Exact mass: 308.0685
Mol weight: 308.28

Reactions
Polyporic acid + [Reduced NADPH---hemoprotein reductase] + Oxygen <=> this compound + [Oxidized NADPH---hemoprotein reductase] + H2O (R13613, EC 1.14.14.196)

Pathways
Phenylalanine metabolism (map00360)

This compound is Ascocorynin.
KEGG compound C23116
Also called: 4-Hydroxy-2-(4-hydroxyphenyl)-3,6-dioxo-5-phenylcyclohexa-1,4-dien-1-olate

Cross-references
PubChem: 522705632
